MNXR184823: 20-hydroxyecdysone-26-aldehdye synthase

Reaction: 20-hydroxyecdysone-26-aldehyde (MNXM147754) + Flavin (MNXM729101) + 2 H2O (WATER) = Reduced flavin (MNXM728242) + O2 (MNXM735438) + 20,26-dihydroxyecdysone (MNXM741792)
Not balanced or not checked.

The same reaction in each source database:
- ModelSEED rxn42854 (20-hydroxyecdysone-26-aldehdye synthase): O2 + Reduced flavin + 20,26-dihydroxyecdysone = 2 H2O + H+ + Flavin + 20-hydroxyecdysone-26-aldehyde
